Organism: Mus musculus

Ligands in cell-cell communication lists:
1. Lam: listed by Baccin 2020; ecm ligand; curators' verdict: correct; PMID 16988024

Receptor: Itga2b+Itgb1